Pathway figure: Aberrant miRNA expression in liver cancer affects the functionality of apoptosis pathways
Paper: MicroRNAs in liver cancer: a model for investigating pathogenesis and novel therapeutic approaches. E Callegari, et al. Cell Death Differ. 2015 Jan;22(1):46-57. PMC4262781, F2
Candidate Homo sapiens genes, from OCR of the figure and alias matching: CDK6, CDK4, CDK2, MYC, PCNA, CDK1, CASP8, FAS, BID, MDM2, BCL2, BAX, CASP9, CASP3, APAF1, MCL1, ATR, ATM, TSC2, PTEN, IGFBP3, COP1, CCNG1

Caption: Aberrant miRNA expression in liver cancer affects the functionality of apoptosis pathways. A simplified apoptosis pathway is presented that shows the effects of various miRNAs that are aberrantly expressed in liver cancer. The aberrant expression of multiple miRNAs supports cell survival
